C1b-C1y:*-N1y:C2b+C8y-C2b+C8y; N1x-N1y:*-C1y:C1y+C5x-C1y+C5x
KEGG reaction class RC03175 (atom-type changes at the reaction centre, the different atoms and the matched atoms)

## Substrate-product pairs
  Fumitremorgin C / Tryprostatin A

## Reactions
  Tryprostatin A + [Reduced NADPH---hemoprotein reductase] + Oxygen <=> Fumitremorgin C + [Oxidized NADPH---hemoprotein reductase] + 2 H2O (R10416)
